Organism: Homo sapiens

Regulation collected from pathway and interaction resources:
E2F4 (Transcription factor E2F4) regulates transcription of [this gene product] [HTRIdb; PMID 17531812]
Binding partners, no direction known: PES1 [HINT, HPRD, IntAct; PMID 15225545, 16043514, 33961781, 35271311, 37410842]; WDR12 [HINT, IntAct; PMID 16043514, 35271311, 37410842]

Intercellular roles and location: intracellular

Target: BOP1
Identifier: Q14137
Protein name: Ribosome biogenesis protein BOP1